PR:000029189
Homo sapiens, iPTMnet

Substrates (phosphorylation sites) (3):
- YAP1 (Yes1 associated transcriptional regulator): S127 (PRO); PMID 20153295, 21214929, 21945154
- DNMT1 (DNA methyltransferase 1): S127 (PRO); S143 (PRO); PMID 20613874
- CTNNB1 (catenin beta 1): S552 (PRO); PMID 17287208
